Autophagy in liver fibrosis: different cell populations tell different stories
Complex Cell Type-Specific Roles of Autophagy in Liver Fibrosis and Cirrhosis. Tzu-Min Hung, et al. Pathogens. 2020 Mar;9(3):225. PMC7157207, F1

Autophagy in liver fibrosis: different cell populations tell different stories. The liver lobule consists of epithelial cells, hepatocytes, and cholangiocytes, and of non-parenchymal cells, such as macrophages (also termed Kupffer cells), liver sinusoidal endothelial cells (LSECs), and hepatic stellate cells (HSCs). In chronic liver diseases, extension of the fibrotic scars correlates with the presence of ductular reaction (DR). DR refers to extension of reactive ductular cells (RDCs), located in the Canals of Hering, the boundary line between hepatocytes and cholangiocytes. The cellular origin of RDCs is complicated, with different lines of evidence suggesting that in addition to being the progeny of hepatic progenitor cells, RDCs might also be derived from the proliferation of cholangiocytes or from ductular metaplasia of periportal hepatocytes. Autophagy, a complex regulatory pathway in liver fibrosis, exerts its profibrogenic effects in HSCs and RDCs. On the contrary, autophagy maintains cellular homeostasis in hepatocytes, cholangiocytes, macrophages, and LSECs, thereby counteracting fibrogenesis in the liver.

Automatic matches of the figure's words to Mus musculus gene names (unchecked): Il1, Il1a, Il6, Ccl2
